MNXR133522: phosphoenolpyruvate carboxykinase (ATP)

Reaction: UTP (MNXM1101474) + oxaloacetate (MNXM46) = UDP (MNXM1102128) + CO2 (MNXM13) + phosphoenolpyruvate (MNXM73)
Mass and charge balanced.
Compounds:
- UTP (MNXM1101474; chebi:46398), C9H11N2O15P3, charge -4, SMILES O=C1C=CN([C@@H]2O[C@H](COP(=O)([O-])OP(=O)([O-])OP(=O)([O-])[O-])[C@@H](O)[C@H]2O)C(=O)N1
- oxaloacetate (MNXM46; chebi:16452), C4H2O5, charge -2, SMILES O=C([O-])CC(=O)C(=O)[O-]
- UDP (MNXM1102128; chebi:58223), C9H11N2O12P2, charge -3, SMILES O=C1C=CN([C@@H]2O[C@H](COP(=O)([O-])OP(=O)([O-])[O-])[C@@H](O)[C@H]2O)C(=O)N1
- CO2 (MNXM13; chebi:16526), CO2, charge 0, SMILES O=C=O
- phosphoenolpyruvate (MNXM73; chebi:58702), C3H2O6P, charge -3, SMILES C=C(OP(=O)([O-])[O-])C(=O)[O-]
EC numbers: 4.1.1.49 (phosphoenolpyruvate carboxykinase (ATP))

The same reaction in each source database:
- SABIO-RK 7852: UTP + Oxaloacetate = Phosphoenolpyruvate + CO2 + UDP
